Source: MiMeDB, the Microbial Metabolites Database

Reactions (main precursor => main product)
Cytidine triphosphate => diphosphate; enzyme: CCA-adding enzyme; found in 360 microbes, among them Pyrobaculum islandicum, Methanococcus maripaludis, Methanoregula boonei, Halobacterium salinarum, Thermoproteus neutrophilus, Halorubrum lacusprofundi, Sulfolobus islandicus, Thermococcus gammatolerans, Methanothermobacter thermautotrophicus, Archaeoglobus fulgidus, Pyrococcus horikoshii, Saccharolobus shibatae, Methanosarcina barkeri, Sulfolobus acidocaldarius, Methanocaldococcus jannaschii, Thermococcus kodakarensis, Haloarcula marismortui, Picrophilus torridus, Nanoarchaeum equitans, Methanosarcina mazei, Methanosarcina acetivorans, Methanopyrus kandleri, Pyrococcus furiosus, Pyrobaculum aerophilum, Sulfolobus tokodaii, Thermoplasma volcanium, Sulfolobus solfataricus, Thermoplasma acidophilum, Pyrococcus abyssi, Aeropyrum pernix, Listeria welshimeri, Burkholderia cenocepacia, Aeromonas hydrophila, Shewanella sp. ANA-3, Francisella tularensis, Escherichia coli, Yersinia enterocolitica, Azoarcus sp. BH72, Neisseria meningitidis, Psychromonas ingrahamii, Acidovorax citrulli, Marinobacter nauticus, Burkholderia mallei, Polaromonas naphthalenivorans, Acidovorax sp. JS42, Verminephrobacter eiseniae, Halorhodospira halophila, Streptococcus pyogenes, Lactococcus lactis, Streptococcus salivarius, Shewanella baltica, Acinetobacter baumannii, Actinobacillus pleuropneumoniae, Burkholderia pseudomallei, Shewanella loihica, Herminiimonas arsenicoxydans, thermodenitrificans, Burkholderia vietnamiensis, Aeromonas salmonicida, Yersinia pestis, Streptococcus suis, Enterobacter sp. 638, mendocina, Vibrio cholerae, Haemophilus influenzae, Limosilactobacillus reuteri, Pseudomonas putida, Staphylococcus aureus, Janthinobacterium sp. Marseille, Klebsiella pneumoniae, Pseudomonas aeruginosa, Actinobacillus succinogenes, pseudotuberculosis, Bacillus cytotoxicus, Cronobacter sakazakii, Vibrio campbellii, amyloliquefaciens, Citrobacter koseri, Streptococcus gordonii, Bacillus pumilus, Shewanella sediminis, Serratia proteamaculans, Shewanella pealeana, Lactobacillus helveticus, Burkholderia multivorans, burnetii, Salmonella enterica, Bacillus weihenstephanensis, Xanthomonas campestris, Xylella fastidiosa, Shewanella woodyi, Leuconostoc citreum, Leptothrix cholodnii, Burkholderia ambifaria, Cupriavidus taiwanensis, Stenotrophomonas maltophilia, Limosilactobacillus fermentum, Streptococcus pneumoniae, Burkholderia phymatum, Burkholderia phytofirmans, Shigella boydii, tasmaniensis, Lactobacillus casei, Proteus mirabilis, Neisseria gonorrhoeae, Alteromonas mediterranea, Vibrio fischeri, Aliivibrio salmonicida, Anoxybacillus flavithermus, Bacillus cereus, Escherichia fergusonii; source RHEA
Cytidine triphosphate => diphosphate; enzyme: CCA-adding enzyme; found in 1 microbe, among them Archaeoglobus fulgidus; source RHEA

Reaction type: Synthesis and repair of 3'-terminal CCA sequence of tRNA